OptFlux repository model AraGEM: 4-Coumaryl alcohol drain
Organism: Arabidopsis thaliana
1 reaction.

reaction | equation | compartment | EC | gene rule | PMID
Bc26 | 4-Coumaryl alcohol_c [cytosol] → 4-Coumaryl alcohol_biomass [biomass] | several | - | - | -